Organism: Staphylococcus aureus (strain N315)

Member: Transketolase, gene tkt (SA1177), UniProt P99161, EC 2.2.1.1
  D-sedoheptulose 7-phosphate + D-glyceraldehyde 3-phosphate = aldehydo-D-ribose 5-phosphate + D-xylulose 5-phosphate [RHEA:10508] PMID:38767928
  Cofactors: Mg(2+), Ca(2+), Mn(2+), Co(2+), thiamine diphosphate
  Function: Catalyzes the reversible transfer of a two-carbon ketol group from sedoheptulose-7-phosphate to glyceraldehyde-3-phosphate, producing xylulose-5-phosphate and ribose-5-phosphate (PubMed:38767928). Catalyzes the transfer of a two-carbon ketol group from a ketose donor to an aldose acceptor, via a covalent intermediate with the cofactor thiamine pyrophosphate (PubMed:38767928).
  Evidence for the pathway: curator inference

Sub-pathway: D-ribose 5-phosphate from D-ribulose 5-phosphate (non-oxidative stage)
Step 1 of 1: Ribose-5-phosphate isomerase A, gene rpiA (SA2127), UniProt P66695, EC 5.3.1.6
  aldehydo-D-ribose 5-phosphate = D-ribulose 5-phosphate [RHEA:14657]
  Function: Catalyzes the reversible conversion of ribose-5-phosphate to ribulose 5-phosphate.
  Evidence for the pathway: by sequence model

Sub-pathway: D-ribulose 5-phosphate from D-glucose 6-phosphate (oxidative stage)
Step 3 of 3: 6-phosphogluconate dehydrogenase, decarboxylating, gene gnd (SA1342), UniProt P63334, EC 1.1.1.44
  6-phospho-D-gluconate + NADP(+) = D-ribulose 5-phosphate + CO2 + NADPH [RHEA:10116]
  Evidence for the pathway: by similarity

Pathway: pentose phosphate pathway (carbohydrate degradation) in Staphylococcus aureus (strain N315).
